A scenario is the conversion of a defined substrate into a defined product. Each reaction list is pooled over the scenarios named above it and their alternative paths, so a single conversion may use only some of its reactions.

Scenario: AcetylCoA to CrotonoylCoA (6 paths)
  2 Acetyl-CoA <=> CoA + Acetoacetyl-CoA (EC 2.3.1.9)
  NAD + (S)-3-Hydroxybutyryl-CoA <=> NADH + H+ + Acetoacetyl-CoA (EC 1.1.1.211, 1.1.1.35)
  NADP + (S)-3-Hydroxybutyryl-CoA <=> NADPH + H+ + Acetoacetyl-CoA (EC 1.1.1.157)
  NADP + (R)-3-Hydroxybutanoyl-CoA <=> NADPH + H+ + Acetoacetyl-CoA (EC 1.1.1.36)
  ATP + Butyrate <=> ADP + Butanoylphosphate (EC 2.7.2.7)
  Phosphate + Butyryl-CoA <=> CoA + Butanoylphosphate (EC 2.3.1.19)
  (S)-3-Hydroxybutyryl-CoA <=> H2O + Crotonyl-CoA (EC 4.2.1.-, 4.2.1.17, 4.2.1.55)
  NADH + H+ + Crotonyl-CoA => NAD + Butyryl-CoA (EC 1.3.1.44, 1.3.8.1)
  (S)-3-Hydroxybutyryl-CoA <=> (R)-3-Hydroxybutanoyl-CoA (EC 5.1.2.3)
  (R)-3-Hydroxybutanoyl-CoA <=> H2O + Crotonyl-CoA (EC 4.2.1.55)

Scenario: ButanoylCoA to Butanoate (3 paths)
  NAD + (S)-3-Hydroxybutyryl-CoA <=> NADH + H+ + Acetoacetyl-CoA (EC 1.1.1.211, 1.1.1.35)
  NADP + (S)-3-Hydroxybutyryl-CoA <=> NADPH + H+ + Acetoacetyl-CoA (EC 1.1.1.157)
  2 Acetyl-CoA <=> CoA + Acetoacetyl-CoA (EC 2.3.1.9)
  Butyryl-CoA + Acetoacetate <=> Butyrate + Acetoacetyl-CoA (EC 2.8.3.9)
  ATP + Butyrate <=> ADP + Butanoylphosphate (EC 2.7.2.7)
  Phosphate + Butyryl-CoA <=> CoA + Butanoylphosphate (EC 2.3.1.19)
  (S)-3-Hydroxybutyryl-CoA <=> H2O + Crotonyl-CoA (EC 4.2.1.-, 4.2.1.17, 4.2.1.55)
  NADH + H+ + Crotonyl-CoA => NAD + Butyryl-CoA (EC 1.3.1.44, 1.3.8.1)
  Acetate + Butyryl-CoA <=> Acetyl-CoA + Butyrate (EC 2.8.3.8)
  (S)-3-Hydroxybutyryl-CoA <=> (R)-3-Hydroxybutanoyl-CoA (EC 5.1.2.3)
  NADP + (R)-3-Hydroxybutanoyl-CoA <=> NADPH + H+ + Acetoacetyl-CoA (EC 1.1.1.36)
  (R)-3-Hydroxybutanoyl-CoA <=> H2O + Crotonyl-CoA (EC 4.2.1.55)

Scenario: CrotonoylCoA to ButanoylCoA
  NAD + (S)-3-Hydroxybutyryl-CoA <=> NADH + H+ + Acetoacetyl-CoA (EC 1.1.1.211, 1.1.1.35)
  NADP + (S)-3-Hydroxybutyryl-CoA <=> NADPH + H+ + Acetoacetyl-CoA (EC 1.1.1.157)
  2 Acetyl-CoA <=> CoA + Acetoacetyl-CoA (EC 2.3.1.9)
  NADP + (R)-3-Hydroxybutanoyl-CoA <=> NADPH + H+ + Acetoacetyl-CoA (EC 1.1.1.36)
  (S)-3-Hydroxybutyryl-CoA <=> H2O + Crotonyl-CoA (EC 4.2.1.-, 4.2.1.17, 4.2.1.55)
  NADH + H+ + Crotonyl-CoA => NAD + Butyryl-CoA (EC 1.3.1.44, 1.3.8.1)
  Phosphate + Butyryl-CoA <=> CoA + Butanoylphosphate (EC 2.3.1.19)
  ATP + Butyrate <=> ADP + Butanoylphosphate (EC 2.7.2.7)
  (S)-3-Hydroxybutyryl-CoA <=> (R)-3-Hydroxybutanoyl-CoA (EC 5.1.2.3)
  (R)-3-Hydroxybutanoyl-CoA <=> H2O + Crotonyl-CoA (EC 4.2.1.55)
  Acetate + Butyryl-CoA <=> Acetyl-CoA + Butyrate (EC 2.8.3.8)

Name of this SEED subsystem: Acetyl-CoA fermentation to Butyrate